2-deoxy-D-ribose 1-phosphate degradation in Shewanella baltica (strain OS195)

Class: Carbohydrate degradation

Sub-pathway: D-glyceraldehyde 3-phosphate and acetaldehyde from 2-deoxy-alpha-D-ribose 1-phosphate
Step 1 of 2: Phosphopentomutase, gene deoB (Sbal195_3364), UniProt A9KZ78, EC 5.4.2.7
  2-deoxy-alpha-D-ribose 1-phosphate = 2-deoxy-D-ribose 5-phosphate [RHEA:27658]
  alpha-D-ribose 1-phosphate = D-ribose 5-phosphate [RHEA:18793]
  Cofactors: Mn(2+)
  Location: Cytoplasm
  Function: Isomerase that catalyzes the conversion of deoxy-ribose 1-phosphate (dRib-1-P) and ribose 1-phosphate (Rib-1-P) to deoxy-ribose 5-phosphate (dRib-5-P) and ribose 5-phosphate (Rib-5-P), respectively.
  Evidence for the pathway: by sequence model
Step 2 of 2: Deoxyribose-phosphate aldolase, gene deoC (Sbal195_3366), UniProt A9KZ80, EC 4.1.2.4
  2-deoxy-D-ribose 5-phosphate = D-glyceraldehyde 3-phosphate + acetaldehyde [RHEA:12821]
  Location: Cytoplasm
  Evidence for the pathway: by sequence model
